MIR6859-1 (Homo sapiens): relations recorded in Comparative Toxicogenomics Database

MIR6859-1 is affected by decabromodiphenyl ether [PMID 34166751].